securinine
Homo sapiens, Comparative Toxicogenomics Database, MeSH C000785

Securinine results in decreased expression of mRNA:
- ARHGAP36, CHGA, CHRM3, DDC, FGF14, HGF, INSM2, LINC02575, MAP2K6, MYC, NEUROG2, PDZRN3, PLPP3, RAB27B, SERPINF1, SNORD72, TSPEAR-AS1, TSPEAR-AS2, TXNIP (PMID 32662633)

Securinine results in increased expression of mRNA:
- EDA2R, FAT1, GCLM, GDF15, ID1, ID3, KIF1C, LINC00473, LINC00589, MIR548AL, NBPF19, NQO1, RNU6ATAC, SERPINE1, SNORD75, SQSTM1, TFPI2 (PMID 32662633)

Securinine results in increased activity of protein:
- HSF1 (PMID 34170685)

Securinine results in increased expression of protein:
- NQO1 (PMID 32662633)

Effects on cell and tissue processes:
- [sodium arsenite affects lactone metabolic process] which results in increased abundance of securinine, in Hep G2 Cells (PMID 38734222)
- securinine results in increased negative regulation of cell population proliferation, in Neural Stem Cells, Cell Line, Tumor (PMID 32662633)
- securinine results in increased negative regulation of oxidoreductase activity, in Neural Stem Cells, Cell Line, Tumor (PMID 32662633)
- [securinine results in increased negative regulation of oxidoreductase activity] which results in decreased protein disulfide isomerase activity, in Neural Stem Cells, Cell Line, Tumor (PMID 32662633)
